RHEA:31707: pentalen-13-ol + 2 reduced [2Fe-2S]-[ferredoxin] + O2 + 2 H(+) = pentalen-13-al + 2 oxidized [2Fe-2S]-[ferredoxin] + 2 H2O

Left side:
- pentalen-13-ol: CHEBI:63243; formula C15H24O, charge 0; SMILES C[C@@H]1CC[C@H]2C(CO)=C[C@@H]3CC(C)(C)C[C@@]132
- O2 [dioxygen]: CHEBI:15379; formula O2, charge 0; SMILES O=O
- 2 x reduced [2Fe-2S]-[ferredoxin]: GENERIC:10001; reactive part [2Fe-2S](1+) (CHEBI:33738)
- 2 x H(+) [hydron]: CHEBI:15378; formula H, charge 1; SMILES [H+]
Right side:
- pentalen-13-al: CHEBI:63244; formula C15H22O, charge 0; SMILES C[C@@H]1CC[C@H]2C(C=O)=C[C@@H]3CC(C)(C)C[C@@]132
- 2 x oxidized [2Fe-2S]-[ferredoxin]: GENERIC:10000; reactive part [2Fe-2S](2+) (CHEBI:33737)
- 2 x H2O [water]: CHEBI:15377; formula H2O, charge 0; SMILES O
Reaction SMILES (left to right): [H][C@@]12CC[C@@H](C)[C@@]13CC(C)(C)C[C@@]3([H])C=C2CO.S1[Fe]S[Fe+]1.S1[Fe]S[Fe+]1.O=O.[H+].[H+]>>[H][C@@]12CC[C@@H](C)[C@@]13CC(C)(C)C[C@@]3([H])C=C2C=O.S1[Fe+]S[Fe+]1.S1[Fe+]S[Fe+]1.[H]O[H].[H]O[H]
Status: approved, chemically balanced.
Cross-references: MetaCyc RXN-12650; KEGG R09813
Comment: RHEA:31707 part of RHEA:31699.

Literature: PMID:17017767
